Phosphonate and phosphinate metabolism (pae00440)

Organism: Pseudomonas aeruginosa PAO1
Source: PAMDB

Proteins:
Alpha-D-ribose 1-methylphosphonate 5-phosphate C-P lyase (phnJ, PA3377); Alpha-D-ribose 1-methylphosphonate 5-triphosphate diphosphatase (phnM, PA3374); Alpha-D-ribose 1-methylphosphonate 5-triphosphate synthase subunit PhnI (phnI, PA3378); Alpha-D-ribose 1-methylphosphonate 5-triphosphate synthase subunit PhnL (phnL, PA3375); conserved protein (yjdM, PA0128); conserved hypothetical protein (PA4866)

Metabolites:
1-Amino-propan-2-one-3-phosphate; Acetaldehyde; Acetic acid; Acetyl-CoA; Adenine; Adenosine triphosphate; Coenzyme A; Ethanolamine; Ethylphosphonate; Glufosinate; Methane; Methylphosphonate; N-Acetylphosphinothricin; Phosphate; Phosphoenolpyruvic acid; Phosphonoacetate; Pyrophosphate; Ribose 1,5-bisphosphate; Water; alpha-D-Ribose 1,2-cyclic phosphate 5-phosphate; alpha-D-Ribose 1-methylphosphonate 5-phosphate; alpha-D-Ribose 1-methylphosphonate 5-triphosphate